Left side:
- (2E,8Z,11Z)-tetradecatrienoyl-CoA [(2E,8Z,11Z)-tetradecatrienoyl-CoA(4−)]: CHEBI:233801; formula C35H52N7O17P3S, charge -4; SMILES CC/C=C\C/C=C\CCCC/C=C/C(=O)SCCNC(=O)CCNC(=O)[C@H](O)C(C)(C)COP(=O)([O-])OP(=O)([O-])OC[C@H]1O[C@@H](n2cnc3c(N)ncnc32)[C@H](O)[C@@H]1OP(=O)([O-])[O-]
- H2O [water]: CHEBI:15377; formula H2O, charge 0; SMILES O
Right side:
- (3R)-hydroxy-(8Z,11Z)-tetradecadienoyl-CoA [(3R,8Z,11Z)-3-hydroxytetradecadienoyl-CoA(4−)]: CHEBI:233802; formula C35H54N7O18P3S, charge -4; SMILES CC/C=C\C/C=C\CCCC[C@@H](O)CC(=O)SCCNC(=O)CCNC(=O)[C@H](O)C(C)(C)COP(=O)([O-])OP(=O)([O-])OC[C@H]1O[C@@H](n2cnc3c(N)ncnc32)[C@H](O)[C@@H]1OP(=O)([O-])[O-]
Reaction SMILES (left to right): CC/C=C\C/C=C\CCCC/C=C/C(=O)SCCNC(=O)CCNC(=O)[C@H](O)C(C)(C)COP(=O)([O-])OP(=O)([O-])OC[C@H]1O[C@@H](N2C=NC3=C2N=CN=C3N)[C@H](O)[C@@H]1OP(=O)([O-])[O-].[H]O[H]>>CC/C=C\C/C=C\CCCC[C@@H](O)CC(=O)SCCNC(=O)CCNC(=O)[C@H](O)C(C)(C)COP(=O)([O-])OP(=O)([O-])OC[C@H]1O[C@@H](N2C=NC3=C2N=CN=C3N)[C@H](O)[C@@H]1OP(=O)([O-])[O-]
Status: preliminary, chemically balanced.

Enzymes curated in Swiss-Prot (3 proteins, 3 organisms):
- Homo sapiens (Human): HSD17B4, Peroxisomal multifunctional enzyme type 2 (P51659; physiological direction left-to-right; curator inference; PMID:15060085)
- Mus musculus (Mouse): Hsd17b4, Peroxisomal multifunctional enzyme type 2 (P51660; physiological direction left-to-right; by similarity)
- Rattus norvegicus (Rat): Hsd17b4, Peroxisomal multifunctional enzyme type 2 (P97852; physiological direction left-to-right; by similarity)

Literature: PMID:35951481

These participants make up RHEA:84823: (2E,8Z,11Z)-tetradecatrienoyl-CoA + H2O = (3R)-hydroxy-(8Z,11Z)-tetradecadienoyl-CoA
Comment: Inferred from experimental evidence in parent RHEA:78931.
Specific form of: a long-chain (3R)-hydroxyacyl-CoA = a long-chain (2E)-enoyl-CoA + H2O (RHEA:78931)
